Automatic matches of the figure's words to Homo sapiens gene names (unchecked): SPNS2, APOM, RHO
Automatic matches of the figure's words to Mus musculus gene names (unchecked): Spns2, Apom, ras, Rho

Caption: Metabolic pathways, transport, and receptors of S1P. a De novo sphingolipid metabolism starts at the endoplasmic reticulum where serine palmitoyltransferase condesates serine and palmitate into 3-keto-dihydrosphingosine, followed by sequential conversion to dihydrosphingosine, dihydroceramide, and ceramide by the action of 3-keto-dihydrosphingosine reductase, dihydroceramide synthases, and dihydroceramide desaturase, respectively. Ceramide, generated either from the de novo pathway or from degradation of complex sphingolipids such as sphingomyelin and glycosphingolipids, is deacylated by ceramidase to sphingosine, followed by phosphorylation by sphingosine kinase to produce S1P. S1P is dephosphorylated to sphingosine by S1P phosphatase or by lipid phosphate phosphatases, or is irreversibly degraded to phosphoethanolamine and hexadecenal by S1P lyase. b S1P produced intracellularly is transported by specific transporters such as Spns2 and carried by carrier proteins such as HDL-associated apoM and albumin. c S1P activates S1P receptors, S1P1–5, which transmit diverse intracellular signals depending on the coupled Gα subunit of heterotrimeric G protein and the expression pattern of each receptors in a given cell type
Paper: Sphingosine 1-phosphate in coagulation and inflammation. Hideru Obinata, et al. Semin Immunopathol. ;34(1):73-91. PMC3237867, F1
Pathway figure: Metabolic pathways, transport, and receptors of S1P
